Cabamiquine (USAN/INN)
KEGG drug D12740

Properties
  Formula: C27H31FN4O2
  Exact mass: 462.2431
  Mol weight: 462.56

Efficacy
  Antimalarial

Targets
  elongation factor 2

Classification
  Antimicrobials > Antiparasitics > Antmalarials > Aminoquinoline

Comment
  Treatment and prevention of malaria

Cross-references
  CAS: 1469439-69-7
  PubChem: 497621153
